TBC1D31
Organism: Homo sapiens
Identifier: Q96DN5
Protein name: TBC1 domain family member 31

Regulation collected from pathway and interaction resources:
- E2F4 (Transcription factor E2F4) regulates transcription of TBC1D31 [ENCODE-proximal, HOCOMOCO, HTRIdb, JASPAR, PAZAR, ReMap, DoRothEA confidence B; PMID 17531812]
- Transcription factors without a cited paper, each regulates transcription of TBC1D31: TP53 [IntAct, PAZAR, DoRothEA confidence A]

Intercellular roles and location: intracellular